Enzyme: Transferred to 3.4.23.42
EC 3.4.99.43
Class: Hydrolases > Acting on peptide bonds (peptidases) > Endopeptidases of unknown catalytic mechanism (sub-subclass is currently empty)

Comment
Transferred entry: thermopsin. Now EC 3.4.23.42, thermopsin

History
EC 3.4.99.43 created 1992, deleted 2000
